Target: HS6ST3
Organism: Homo sapiens
Identifier: Q8IZP7
Protein name: Heparan-sulfate 6-O-sulfotransferase 3

Regulation collected from pathway and interaction resources:
1. AR (Androgen receptor) regulates transcription of HS6ST3 [HTRIdb; PMID 20610535]
2. FOXP3 (Forkhead box protein P3) regulates transcription of HS6ST3 [HTRIdb; PMID 20554955]

Intercellular roles and location: intracellular, receptor, transmembrane, transmembrane predicted